MNXR156239: CDP-ethanolamine: diacylglycerol ethanolamine phosphotransferase (18:2(9Z,12Z)/18:1(9Z))

Reaction: 1,2-Diacyl-sn-glycerol(18:2(9Z,12Z)/18:1(9Z)) + CDP-ethanolamine = Phosphatidylethanolamine(18:2(9Z,12Z)/18:1(9Z)) + CMP
Not balanced or not checked.
Compounds:
- 1,2-Diacyl-sn-glycerol(18:2(9Z,12Z)/18:1(9Z)) (MNXM1091555; biggM:12dgr182n61819Z)
- CDP-ethanolamine (MNXM1103456; chebi:57876), C11H19N4O11P2, charge -1, SMILES NC1=NC(=O)N([C@@H]2O[C@H](COP(=O)([O-])OP(=O)([O-])OCC[NH3+])[C@@H](O)[C@H]2O)C=C1
- Phosphatidylethanolamine(18:2(9Z,12Z)/18:1(9Z)) (MNXM1093892; biggM:pe182n61819Z)
- CMP (MNXM1103302; chebi:60377), C9H12N3O8P, charge -2, SMILES NC1=NC(=O)N([C@@H]2O[C@H](COP(=O)([O-])[O-])[C@@H](O)[C@H]2O)C=C1

The same reaction in each source database:
- BiGG ETHAPT_LNA_OLE_c (CDP-ethanolamine: diacylglycerol ethanolamine phosphotransferase (18:2(9Z,12Z)/18:1(9Z))): CMP C9H12N3O8P + H+ + Phosphatidylethanolamine(18:2(9Z,12Z)/18:1(9Z)) = CDPethanolamine C11H19N4O11P2 + 1,2-Diacyl-sn-glycerol(18:2(9Z,12Z)/18:1(9Z))
